ssr4 (ZFIN:ZDB-GENE-030131-4900)
Organism: Danio rerio
Type: Gene Ontology causal activity model

Annotated activities:
- ssr4 acts causally upstream of or within cellular response to estrogen stimulus [direct assay: PMID 18618001]